L-threonine biosynthesis in Desulfitobacterium hafniense (strain Y51)

Class: Amino-acid biosynthesis

Sub-pathway: L-threonine from L-aspartate
Step 4 of 5: Homoserine kinase, gene thrB (DSY1362), UniProt Q24XU1, EC 2.7.1.39
  L-homoserine + ATP = O-phospho-L-homoserine + ADP + H(+) [RHEA:13985]
  Location: Cytoplasm
  Function: Catalyzes the ATP-dependent phosphorylation of L-homoserine to L-homoserine phosphate.
  Evidence for the pathway: by sequence model
